FMN reductase (ssuE, PA3446); also called Sulfate starvation-induced protein 4, SSI4

Organism: Pseudomonas aeruginosa PAO1
General function: alkanesulfonate catabolic process, oxidation-reduction process
Specific function: oxidoreductase activity, FMN reductase activity

Metabolites
Aldehyde; Alkanesulfonate; Flavin Mononucleotide; FMNH; FMNH(2); Formaldehyde; Hydrogen ion; Methanesulfonate; NAD; NADH; NADP; NADPH; Oxygen; Sulfite; Water

Gene Ontology
Function: oxidoreductase activity; FMN reductase activity
Process: alkanesulfonate catabolic process; oxidation-reduction process